Text mining of the figure suggests these Homo sapiens genes: IL1B, TLR4, MYD88, TRADD, TRAF2, IRAK1, IRAK4, TRAF6, TAB2, TAB3, LGALS3BP, TAB1

Caption: A model of the inhibitory effect of Gal-3BP on TAK1-dependent NF-κB signaling pathway. TNF-α binds with its specific receptor, TNFR, and then recruits tumor necrosis factor receptor-associated death domain protein (TRADD), receptor-interacting protein 1 (RIP1), and TNF receptor-associated factors 2/5 (TRAF2/5) to form a large receptor complex. Similarly, IL-1 and LPS bind with their specific receptors (IL-1R and TLR4) and recruit MyD88, interleukin-1 receptor-associated kinase 1/4 (IRAK1/4), and TNF receptor-associated factor 6 (TRAF6). TGF-β-activated kinase 1 (TAK1) is recruited by TRAF2/5 (in the TNF pathway) or TRAF6 (in the IL-1 and LPS pathways) and forms a complex with TAK1 binding protein 2 (TAB2) or TAB3, resulting in the phosphorylation and activation of inhibitor of NF-κB (IκB) kinases (IKKs). Activated IKKs phosphorylate and degrade IκB proteins, leading to nuclear localization and activation of NF-κB. Here, we speculate on the inhibitory effect of Gal-3BP on the TAK1-dependent NF-κB signaling pathway. Gal-3BP interacts with TAK1 and inhibits its phosphorylation, leading to suppression of its kinase activity and protein stability. The effect of TAK1 inhibition eventually induces the inhibition of NF-κB activation by the suppression of IKKs and activation of IκB, respectively.
Paper: Gal-3BP Negatively Regulates NF-κB Signaling by Inhibiting the Activation of TAK1. Chang-Soo Hong, et al. Front Immunol. 2019;10:1760. PMC6677151, Figure 6
Pathway figure: The inhibitory effect of Gal-3BP on TAK1-dependent NFKB signaling pathway
